ARPC1B (Homo sapiens): relations recorded in Comparative Toxicogenomics Database
Gene-to-gene relations here were derived automatically, often by joining two papers through a shared chemical. They need not mean that one gene acts on the other.

ARPC1B has its expression controlled by FGF2 [PMID 37664457]; INS [PMID 28628672]; NOG [PMID 27188386].
ARPC1B is affected by 2,3,7,8-tetrachlorodibenzodioxine [PMID 20106945, 21632981, 33387578]; 2,4,6-tribromophenol [PMID 31675489]; 3-isobutyl-1-methyl-7H-xanthine [PMID 28628672]; 4,4'-sulfonyldiphenol [PMID 28628672]; Arsenic Trioxide [PMID 15894607]; Bisphenol B [PMID 34186270]; FR900359 [PMID 37730182]; Resveratrol [PMID 23557933]; Selenium [PMID 19244175]; acrolein [PMID 32699268, 32845096]; all-trans-retinoic acid [PMID 15894607, 33167477]; alpha-pinene [PMID 32699268]; aristolochic acid A [PMID 33212167]; benzo[a]pyrene [PMID 27901495, 30157460]; bis(2-ethylhexyl) phthalate [PMID 31163220]; bisphenol A [PMID 34186270]; bisphenol F [PMID 28628672]; cadmium atom [PMID 35301059]; caffeine [PMID 35688186]; calcitriol [PMID 21592394]; cisplatin [PMID 25450742, 27392435]; cobalt dichloride [PMID 19320972, 19376846]; cyclosporin A [PMID 20106945]; dexamethasone [PMID 28628672]; dorsomorphin [PMID 27188386].
ARPC1B is affected by indometacin [PMID 28628672]; ivermectin [PMID 32959892]; methyl methanesulfonate [PMID 23649840]; methylarsonous acid [PMID 20886546]; methylmercury chloride [PMID 23179753]; nickel atom [PMID 25583101]; ozone [PMID 32699268, 32845096]; paracetamol [PMID 29067470]; phenobarbital [PMID 19159669]; sulindac sulfide [PMID 12734198]; sunitinib [PMID 31533062]; testosterone [PMID 21592394]; testosterone enanthate [PMID 17440010]; thimerosal [PMID 27188386]; trichostatin A [PMID 24935251, 26272509, 27188386]; valproic acid [PMID 19136453, 23179753, 24383497, 24896083, 24935251, 26272509 and 2 more]; volatile organic compound [PMID 32699268].